Operon: gspCDEFGHIJKLMO
Species: Escherichia coli K-12 MG1655
Database: RegulonDB 14.5
Location: 3455578-3466220, forward strand
Promoter sequences: the transcription start is the capital letter

Genes in order:
1. gspC (b3324): type II secretion system protein GspC
2. gspD (b3325): type II secretion system secretin GspDα
3. gspE (b3326): type II secretion system ATPase GspE
4. gspF (b3327): type II secretion system protein GspF
5. gspG (b3328): type II secretion system major pseudopilin GspG
6. gspH (b3329): type II secretion system minor pseudopilin GspH
7. gspI (b3330): type II secretion system minor pseudopilin GspI
8. gspJ (b3331): type II secretion system minor pseudopilin GspJ
9. gspK (b3332): type II secretion system minor pseudopilin GspK
10. gspL (b3333): type II secretion system protein GspL
11. gspM (b3334): type II secretion system protein GspM
12. gspO (b3335): type II secretion system prepilin peptidase

Transcription units:
- gspC, gspD, gspE, gspF, gspG, gspH, gspI, gspJ, gspK, gspL, gspM, gspO, from promoter gspCp3 (sigma70), start -47 from gspC, sequence attactaatataaataaattttgcttgattcatgcaagcggcattaatactatttatactAacgtcaatatacaacccacc; repressed by [2Fe-2S] cluster, H-NS. Weak evidence.
- gspC, gspD, gspE, gspF, gspG, gspH, gspI, gspJ, gspK, gspL, gspM, gspO, from promoter gspCp2 (sigma70), start -51 from gspC, sequence acatattactaatataaataaattttgcttgattcatgcaagcggcattaatactatttaTactaacgtcaatatacaacc; activated by SlyA; repressed by H-NS. Weak evidence.
- gspC, gspD, gspE, gspF, gspG, gspH, gspI, gspJ, gspK, gspL, gspM, gspO, from promoter gspCp1, start -96 from gspC, sequence attatccttaatcataaaaataatgtatgtatttattaattaaatacatattactaatatAaataaattttgcttgattca. Weak evidence.
